PD04099 (cpd29477) in ModelSEED biochemistry

Consumed in:
- Phosphoenolpyruvate + PD04099 <=> MONOMER-57 (rxn28636)
- Pyruvate + PD04099 <=> CPLX0-7605 (rxn28679)